C20823
KEGG compound C20823
Also called: Carbapenem biosynthesis intermediate 4

Properties:
Formula: C11H16N2O3S
Exact mass: 256.0882
Mol weight: 256.32

Reactions:
C20822 <=> C20823 (R10754)
C20823 <=> C20819 (R10755)

Pathways:
Carbapenem biosynthesis (map00332)
Biosynthesis of secondary metabolites (map01110)

Cross-references:
PubChem: 254741289
